PARK7: innate immunity interactions
Curated in InnateDB. Organism: Homo sapiens.

- IL7R interacts with PARK7 (physical association). anti bait coimmunoprecipitation, CD4-positive helper T cell, PMID 20167604